Type: protein
Organism: Homo sapiens

Targets:
1. [this protein] up-regulates the activity of ARF1 as a GTPase-activating protein. PMID 10022920
2. [this protein] up-regulates the activity of ARF5 as a GTPase-activating protein. PMID 10022920
3. [this protein] up-regulates the activity of ARF6 as a GTPase-activating protein. PMID 10022920

Regulator: ASAP2
Identifier: O43150
Protein name: Arf-GAP with SH3 domain, ANK repeat and PH domain-containing protein 2